# T-box(Trp) regulon

Organism: Bacillus cereus ATCC 14579
Source: RegPrecise 3
Regulator type: RNA regulatory element
Size: 9 genes in 3 operons
Method: comparative genomics reconstruction; positions are relative to the first gene's start codon

Regulated operons:
- trpS. Element: CGAAAAAGCAATGAA... at -253 (score 136.4). Genes: trpS (BC3340): Tryptophanyl-tRNA synthetase (EC 6.1.1.2).
- trpE-trpG-trpD-trpC-trpF-trpB-trpA. Element: TGAAATCGTTTAAGT... at -286 (score 120.7). Genes: trpE (BC1232): Anthranilate synthase, aminase component (EC 4.1.3.27) # TrpAa; trpG (BC1233): Anthranilate synthase, amidotransferase component (EC 4.1.3.27) # TrpAb; trpD (BC1234): anthranilate phosphoribosyltransferase; trpC (BC1235): Indole-3-glycerol phosphate synthase (EC 4.1.1.48); trpF (BC1236): Phosphoribosylanthranilate isomerase (EC 5.3.1.24); trpB (BC1237): Tryptophan synthase beta chain (EC 4.2.1.20); trpA (BC1238): Tryptophan synthase alpha chain (EC 4.2.1.20).
- yhdH. Element: TGAAATCGATGAGCA... at -356 (score 111.1). Genes: yhdH (BC1430): Sodium-dependent tryptophan transporter.

Biological process: Amino acid metabolism
Effector: Trp-tRNA
Regulator family: RF00230
Regulog: T-box(Trp) - Bacillales
